DNA binding proteins with AP2 domain(s)

Organism: Plasmodium falciparum 3D7
Source: Malaria Parasite Metabolic Pathways (MPMP)

Roles in the map and the genes that fill them:
- AP2 domain transcription factor: PF3D7_1222400
- AP2 domain transcription factor AP2-EXP: PF3D7_1466400 (AP2 domain transcription factor AP2-SP/EXP)
- AP2 domain transcription factor AP2-g2, putative: PF3D7_1408200 (AP2 domain transcription factor AP2-G2)
- AP2 domain transcription factor ap2-l, putative: PF3D7_0730300 (AP2 domain transcription factor AP2-L, putative)
- AP2 domain transcription factor AP2-o, putative: PF3D7_1143100 (AP2 domain transcription factor AP2-O)
- AP2 domain transcription factor AP2-O2, putative: PF3D7_0516800
- AP2 domain transcription factor AP2-O3, putative: PF3D7_1429200
- AP2 domain transcription factor AP2-o4, putative: PF3D7_1350900 (AP2 domain transcription factor AP2-O4, putative)
- AP2 domain transcription factor AP2-SP2, putative: PF3D7_0404100
- AP2 domain transcription factor AP2-Tel/SP3: PF3D7_0622900 (AP2 domain transcription factor AP2Tel)
- AP2 domain transcription factor AP-g: PF3D7_1222600 (AP2 domain transcription factor AP-G)
- AP2 domain transcription factor, putative: PF3D7_0613800; PF3D7_0934400; PF3D7_1107800; PF3D7_1115500; PF3D7_1139300 (ap2 domain transcription factor ap2-g5, putative); PF3D7_1305200; PF3D7_1342900 (ap2 domain transcription factor ap2-hs); PF3D7_1449500 (AP2 domain transcription factor, putative, AP2-O5); PF3D7_1456000 (AP2 domain transcription factorAP2-HC)
- Ap2 domain transcription factor, putative: PF3D7_0802100 (ap2 domain transcription factor ap2-lt)
- AP2 domain transcription transcription factor AP2-i: PF3D7_1007700 (AP2 domain transcription transcription factor AP2-I)
- transcription factor with AP2 domain(s), putative: PF3D7_0420300 (AP2 domain transcription factor); PF3D7_0604100 (SPE2-interacting protein transcription factor with AP2 domain(s)); PF3D7_0611200 (ap2 domain transcription factor ap2-exp2); PF3D7_1239200 (transcription factor with AP2 domain(s)); PF3D7_1317200 (AP2 domain transcription factor AP2-FG)

Category: Genetic Information Processing > Transcription- Biogenesis of RNA
